Reaction: a beta-D-glucuronoside + alpha-D-glucose 1-phosphate = 3-O-beta-D-Glucosyl-beta-D-glucuronoside + phosphate
Not balanced or not checked.
Compounds:
- a beta-D-glucuronoside (MNXM10548; chebi:83411), C6H8O7*, charge -1, SMILES [*]O[C@@H]1O[C@H](C(=O)[O-])[C@@H](O)[C@H](O)[C@H]1O
- alpha-D-glucose 1-phosphate (MNXM1364214; chebi:58601), C6H11O9P, charge -2, SMILES O=P([O-])([O-])O[C@H]1O[C@H](CO)[C@@H](O)[C@H](O)[C@H]1O
- 3-O-beta-D-Glucosyl-beta-D-glucuronoside (MNXM1562544; keggC:C22633), C12H19O12*, charge 0, SMILES [*]O[C@@H]1O[C@H](C(=O)O)[C@@H](O)[C@H](O[C@@H]2O[C@H](CO)[C@@H](O)[C@H](O)[C@H]2O)[C@H]1O
- phosphate (MNXM9; chebi:43474), HO4P, charge -2, SMILES [H]OP(=O)([O-])[O-]

The same reaction in each source database:
- KEGG: 3-O-beta-D-Glucosyl-beta-D-glucuronoside + Orthophosphate <=> beta-D-Glucuronoside + D-Glucose 1-phosphate

Names: 3-O-beta-D-glucopyranosyl-beta-D-glucuronide:phosphate alpha-D-glucosyltransferase; 3-O-beta-D-glucopyranosyl-beta-D-glucuronide phosphorylase
EC numbers: 2.4.1.392 (3-O-beta-D-glucopyranosyl-beta-D-glucuronide phosphorylase)
Source identifiers: KEGG R13125
MetaNetX MNXR199184
